McbR regulon
Corynebacterium jeikeium K411, RegPrecise 3

Biological process: Methionine biosynthesis
Effector: S-adenosylmethionine; S-adenosylhomocysteine
Regulator family: TetR
Regulator locus tag: jk0101
Regulog: McbR - Corynebacteriaceae
Regulator type: Transcription factor
Regulation mode: repressor
Size: 25 genes in 14 operons
Method: comparative genomics reconstruction; positions are relative to the first gene's start codon

Regulated operons:
- metE. Site: CAGACTAAGCTGTCTA at -205 (score 4.8). Genes: metE (jk0234): 5-methyltetrahydropteroyltriglutamate-homocysteine methyltransferase (EC 2.1.1.14).
- cysH-cysD-cysN-cysY. Sites: TGGACAGATTGGTCTA at -134 (score 5.3); CAGACCGATCGGTCTG at -100 (score 4.9). Genes: cysH (jk0245): Adenylyl-sulfate reductase [thioredoxin] (EC 1.8.4.10); cysD (jk0246): Sulfate adenylyltransferase subunit 2 (EC 2.7.7.4); cysN (jk0247): Sulfate adenylyltransferase subunit 1 (EC 2.7.7.4); cysY (jk0248): Sirohydrochlorin cobaltochelatase (EC 4.99.1.3).
- cysI-cysX. Sites: TAGACAACTCTGTCTA at -114 (score 5.4); CAGACAGATCAGTCTA at -34 (score 5). Genes: cysI (jk0243): Ferredoxin--sulfite reductase, actinobacterial type (EC 1.8.7.1); cysX (jk0244): Ferredoxin-like protein involved in electron transfer.
- CE2728. Site: CAGACAGATCGGTTCA at -41 (score 4.7). Genes: CE2728 (jk0156): Predicted permease protein.
- cg1739. Site: TAGACCAAGCGGTCTG at -30 (score 4.9). Genes: cg1739 (jk0976): GMP synthase-Glutamine amidotransferase domain (EC 6.3.5.2).
- cysK-cysE. Site: TAGACCGATCAGTCTA at -35 (score 5.2). Genes: cysK (jk0394): Cysteine synthase (EC 2.5.1.47); cysE (jk0393): Serine acetyltransferase (EC 2.3.1.30).
- metY-metX. Sites: TAGACCAAGCGGTATG at -171 (score 4.5); TAGACAGAGCGGTTTA at -93 (score 5.2). Genes: metY (jk1694): O-acetylhomoserine sulfhydrylase (EC 2.5.1.49) / O-succinylhomoserine sulfhydrylase (EC 2.5.1.48); metX (jk1695): Homoserine O-acetyltransferase (EC 2.3.1.31).
- cysJ. Sites: TAGACTGATCTGTCTG at -297 (score 4.9); TAGACAGAGTTGTCTA at -217 (score 5.4). Genes: cysJ (jk0242): Ferredoxin--NADP reductase (EC 1.18.1.2).
- metF. Site: TGGACAGCTCTGTCTA at -30 (score 5.3). Genes: metF (jk0737): 5,10-methylenetetrahydrofolate reductase (EC 1.5.1.20).
- hom-thrC-thrB. Site: TGGACAGCTTTGTCTA at -105 (score 5.2). Genes: hom (jk1352): Homoserine dehydrogenase (EC 1.1.1.3); thrC (jk1351): Threonine synthase (EC 4.2.3.1); thrB (jk1350): Homoserine kinase (EC 2.7.1.39).
- metK-priA. Site: CAGACAGCTTGGTCTA at -75 (score 5.2). Genes: metK (jk1016): S-adenosylmethionine synthetase (EC 2.5.1.6); priA (jk1015): Helicase PriA essential for oriC/DnaA-independent DNA replication.
- metB. Site: TAGACTGCTTGGTCTA at -108 (score 5.3). Genes: metB (jk0055): Cystathionine gamma-synthase (EC 2.5.1.48).
- cysZ. Site: TAGACAGCAAGGACTA at -23 (score 4.2). Genes: cysZ (jk0249): Sulfate transporter, CysZ-type.
- metQ-metN-metI. Site: TAGACTAAGTTGTTCA at -103 (score 4.5). Genes: metQ (jk1710): Methionine ABC transporter substrate-binding protein; metN (jk1711): Methionine ABC transporter ATP-binding protein; metI (jk1712): Methionine ABC transporter permease protein.
